Organism: Escherichia coli (strain K12)

Member: Bifunctional protein FolD, gene folD (b0529), UniProt P24186, EC 1.5.1.5, 3.5.4.9
  (6R)-5,10-methylene-5,6,7,8-tetrahydrofolate + NADP(+) = (6R)-5,10-methenyltetrahydrofolate + NADPH [RHEA:22812]
  (6R)-5,10-methenyltetrahydrofolate + H2O = (6R)-10-formyltetrahydrofolate + H(+) [RHEA:23700]
  Function: Catalyzes the oxidation of 5,10-methylenetetrahydrofolate to 5,10-methenyltetrahydrofolate and then the hydrolysis of 5,10-methenyltetrahydrofolate to 10-formyltetrahydrofolate. This enzyme is specific for NADP.
  Evidence for the pathway: by sequence model
Member: Serine hydroxymethyltransferase, gene glyA (b2551), UniProt P0A825, EC 2.1.2.1
  (6R)-5,10-methylene-5,6,7,8-tetrahydrofolate + glycine + H2O = (6S)-5,6,7,8-tetrahydrofolate + L-serine [RHEA:15481] PMID:10858298, PMID:12773539, PMID:1517215, PMID:19883126, PMID:3891721, PMID:7925461
  L-allo-threonine = acetaldehyde + glycine [RHEA:26209] PMID:10858298, PMID:1517215, PMID:19883126, PMID:3891721
  (6R)-5,10-methenyltetrahydrofolate + H2O = (6S)-5-formyl-5,6,7,8-tetrahydrofolate + H(+) [RHEA:34767] PMID:10858298, PMID:2201683
  Cofactors: pyridoxal 5'-phosphate
  Location: Cytoplasm
  Function: Catalyzes the reversible interconversion of serine and glycine with tetrahydrofolate (THF) serving as the one-carbon carrier. This reaction serves as the major source of one-carbon groups required for the biosynthesis of purines, thymidylate, methionine, and other important biomolecules (PubMed:10858298, PubMed:1517215, PubMed:19883126, PubMed:3891721, PubMed:7925461). Also exhibits THF-independent aldolase activity toward beta-hydroxyamino acids, producing glycine and aldehydes, via a retro-aldol mechanism. Thus, is able to catalyze the cleavage of allothreonine and 3-phenylserine (PubMed:10858298, PubMed:1517215, PubMed:19883126, PubMed:3891721). Also catalyzes the irreversible conversion of 5,10-methenyltetrahydrofolate to 5-formyltetrahydrofolate (PubMed:10858298, PubMed:2201683).
  Evidence for the pathway: by sequence model
Member: 5,10-methylenetetrahydrofolate reductase, gene metF (b3941), UniProt P0AEZ1, EC 1.5.1.54
  (6R)-5,10-methylene-5,6,7,8-tetrahydrofolate + NADH + H(+) => (6S)-5-methyl-5,6,7,8-tetrahydrofolate + NAD(+) [RHEA:19821] PMID:11371182, PMID:19610625, PMID:9922232, PMID:14275142
  Cofactors: FAD
  Function: Catalyzes the NADH-dependent reduction of 5,10-methylenetetrahydrofolate to 5-methyltetrahydrofolate (PubMed:9922232). Is required to provide the methyl group necessary for methionine synthetase to convert homocysteine to methionine; the methyl group is given by 5-methyltetrahydrofolate. Can also use NADPH as the reductant, but much less effectively than NADH (PubMed:9922232).

Pathway: tetrahydrofolate interconversion (one-carbon metabolism) in Escherichia coli (strain K12).
